MNXR202356: [methyl-Co(III) quaternary-amine-specific corrinoid protein]--tetrahydrofolate methyltransferase

Reaction: (6S)-5,6,7,8-tetrahydrofolate + methyl-Co(III)-[quaternary-amine-specific corrinoid protein] = (6S)-5-methyl-5,6,7,8-tetrahydrofolate + Co(I)-[quaternary-amine-specific corrinoid protein]
Not balanced or not checked.
Compounds:
- (6S)-5,6,7,8-tetrahydrofolate (MNXM1103936; chebi:57453), C19H21N7O6, charge -2, SMILES NC1=NC2=C(N[C@@H](CNC3=CC=C(C(=O)N[C@@H](CCC(=O)[O-])C(=O)[O-])C=C3)CN2)C(=O)N1
- methyl-Co(III)-[quaternary-amine-specific corrinoid protein] (MNXM1563293; rheaG:17695)
- (6S)-5-methyl-5,6,7,8-tetrahydrofolate (MNXM1363963; chebi:18608), C20H23N7O6, charge -2, SMILES CN1C2=C(N=C(N)NC2=O)NC[C@@H]1CNC1=CC=C(C(=O)N[C@@H](CCC(=O)[O-])C(=O)[O-])C=C1
- Co(I)-[quaternary-amine-specific corrinoid protein] (MNXM1563292; rheaG:17694)
EC numbers: 2.1.1.389 ([methyl-Co(III) quaternary-amine-specific corrinoid protein]--tetrahydrofolate methyltransferase)

The same reaction in each source database:
- Rhea 75875: methyl-Co(III)-[quaternary-amine-specific corrinoid protein] + (6S)-5,6,7,8-tetrahydrofolate = Co(I)-[quaternary-amine-specific corrinoid protein] + (6S)-5-methyl-5,6,7,8-tetrahydrofolate + H(+)
